A compound

Properties:
- Formula: C8H14O2S2
- Exact mass: 206.0435
- Mol weight: 206.33

Reactions:
- ATP + this compound <=> Diphosphate + Lipoyl-AMP (R07770, EC 6.3.1.20)
- ATP + this compound + [Lipoyl-carrier protein]-L-lysine <=> Protein N6-(lipoyl)lysine + AMP + Diphosphate (R11143, EC 6.3.1.20)
- ATP + this compound + Glycine cleavage system H <=> Lipoylprotein + AMP + Diphosphate (R12433, EC 6.3.1.20)
- ATP + this compound + Lipoyl-carrier protein E2 <=> Enzyme N6-(lipoyl)lysine + AMP + Diphosphate (R12449, EC 6.3.1.20)

Pathways:
- Lipoic acid metabolism (map00785)
- Metabolic pathways (map01100)

Classification:
- Lipids > FA  Fatty acyls > FA01 Fatty Acids and Conjugates > FA0113 Thia fatty acids

This compound is (R)-Lipoate.
KEGG compound C16241
Also called: (R)-Lipoic acid; (R)-(+)-Lipoate; R-(+)-Lipoic acid; 1,2-Dithiolane-3R-pentanoic acid

Cross-references:
- CAS: 1200-22-2
- PubChem: 47205549
- LIPIDMAPS: LMFA01130001
- KNApSAcK: C00000754
- PDB-CCD: LPA[PDBj]
- NIKKAJI: J9.331I
